ModelSEED biochemistry: compounds

(2S,5R,6R,11S)-11-hydroxy-2-(2-hydroxypropan-2-yl)-5,9-dimethyl-1-oxaspiro[5.5]undec-9-en-8-one (cpd28808): formula C15H24O4, charge 0, mass 268.352; synonyms 5-hydroxy-8-(1-hydroxyisopropyl)-3,11-dimethyl-7-; heliespirone B; reaction: 2 H+ + (2S,5R)-2-(2-hydroxypropan-2-yl)-5,9-dimethyl-1-oxaspiro[5.5]undec-8-ene-7,10-dione <=> (2S,5R,6R,11S)-11-hydroxy-2-(2-hydroxypropan-2-yl)-5,9-dimethyl-1-oxaspiro[5.5]undec-9-en-8-one (rxn28453)
(2S,4R,5R)-4-ethenyl-2-(2-hydroxypropan-2-yl)-8-methyl-1-oxaspiro[4.5]dec-7-ene-6,9-dione (cpd28810): formula C15H20O4, charge 0, mass 264.321; synonyms heliespirone C; reaction: (3R,5S)-5-ethenyl-2,2,8-trimethyl-2,3,4,5-tetrahydro-1-benzoxepine-3,7-diol <=> (2S,4R,5R)-4-ethenyl-2-(2-hydroxypropan-2-yl)-8-methyl-1-oxaspiro[4.5]dec-7-ene-6,9-dione (rxn28456)
(+)-heliannuol F (cpd28811): formula C15H20O4, charge 0, mass 264.321; synonyms (2R,5S)-7-hydroxy-2-(2-hydroxypropan-2-yl)-5,8-dimethyl-2,3,4,5-tetrahydro-1-benzoxepin-4-one; 5,11-dihydroxy-7S,10R-heliannane-8-one; reaction: (-)-curcuhydroquinone <=> (+)-heliannuol F (rxn28457)
(-)-heliannuol E (cpd28812): formula C15H20O3, charge 0, mass 248.321; synonyms (2R,4R)-4-ethenyl-2-(2-hydroxypropan-2-yl)-7-methyl-3,4-dihydro-2H-1-benzopyran-6-ol; 8R,10R-heliann-7(14)-ene-5,11-diol; reaction: (-)-curcuhydroquinone <=> (-)-heliannuol E (rxn28458)
(+)-heliannuol K (cpd28813): formula C15H20O3, charge 0, mass 248.321; synonyms (6R)-8-hydroxy-2,2,6,9-tetramethyl-3,4,5,6-tetrahydro-2H-1-benzoxocin-3-one; 5-hydroxy-7R,11-heliannan-10-one; reaction: (-)-curcuhydroquinone <=> (+)-heliannuol K (rxn28459)
CPD-9943 (cpd28814): formula C10H12O, charge 0, mass 148.204
(1R,2S)-(-)-ephedrine (cpd28815): formula C10H15NO, charge 0, mass 165.235; synonyms ephedrine
medium-chain ester (cpd28816): 
glucose-1-phosphate (cpd28817): formula C6H11O9P, charge 0, mass 258.121
8-anilino-1-naphthalenesulfonate (cpd28818): formula C16H12NO3S, charge -1, mass 299.0; synonyms 8-anilino-1-naphthalenesulfonic acid
3-chloro-L-alanine (cpd28819): formula C3H6ClNO2, charge 0, mass 123.539; synonyms beta-chloro-L-alanine
tris-acetate (cpd28820): formula C4H12NO3, charge 0, mass 122.144
tris maleate (cpd28821): formula C4H12NO3, charge 0, mass 122.144
3,4,-dihydroxybutylphosphonate (cpd28822): formula C4H10O5P, charge -1, mass 170.0
2-methylaspartate (cpd28823): 
three disacharide linked murein units (tetrapeptide crosslinked tetrapeptide (A2pm->D-ala) and tetrapeptide corsslinked tetrapeptide (A2pm->D-ala)) (middle of chain) (cpd28824): formula C111H167N21O58, charge -6, mass 2729.693; SMILES CC(=O)NC1=COC(CO)C2OC3OC(CO)C(OC4OC(CO)C5OC6OC(CO)C(OC7OC(CO)C(OC8OC(CO)C(O)C(O)C8NC(C)=O)C(OC(C)C(=O)NC(C)C(=O)NC(CCC(=O)[O-])C(=O)NC(CCCC([NH3+])C(=O)[O-])C(=O)NC(C)C(=O)NC(C(=O)[O-])CCCC(NC(=O)C(CCC(=O)[O-])NC(=O)C(C)NC(=O)C(C)OC5C4NC(C)=O)C(=O)NC(C)C(=O)NC(C(=O)[O-])CCCC(C(=O)NC(C)C(=O)[O-])NC(=O)C(CCC(=O)[O-])NC(=O)C(C)NC(=O)C(C)OC12)C7NC(C)=O)C(O)C6NC(C)=O)C(O)C3NC(C)=O; InChIKey MOAQLSSYVFCVCB-UHFFFAOYSA-H; MetaCyc CPD0-2288
TDP-rhamnose (cpd28825): formula C17H27N2O14P2, charge 0, mass 546.361
CPD1A0-6100 (cpd28826): synonyms S-ACP 6-(1'-hydroxy-3',5'-dioxo-2'-(3''-oxobutanoyl)cyclohexyl)-3,5-dioxohexanethioate; intermediate1; reaction: NADPH + CPD1A0-6100 <=> NADP + H+ + CPD1A0-6102 (rxn30996)
CPD1A0-6102 (cpd28827): synonyms S-ACP 6-(1',5'-dihydroxy-3'-oxo-2'-(3''-oxobutanoyl)cyclohexyl)-3,5-dioxohexanethioate; intermediate2; reaction: NADPH + CPD1A0-6100 <=> NADP + H+ + CPD1A0-6102 (rxn30996)
S-ACP 6-(3'-hydroxy-2'-(3''-oxobutanoyl)phenyl)-3,5-dioxohexanethioate (cpd28828): synonyms intermediate3
copalyl diphosphate (cpd28830): formula C21H38O7P2, charge 0, mass 464.474; synonyms copalyl-PP
CPD1G-1530 (cpd28831): 
arachidoyl-CoA (cpd28832): formula C41H70N7O17P3S, charge -4, mass 1061.0; reaction: Malonyl-acyl-carrierprotein- + arachidoyl-CoA <=> CoA + CO2 + 3-oxo-behenoyl-ACPs (rxn38629)
alfalone (cpd28836): formula C17H16O5, charge 0, mass 300.31; reaction: S-Adenosyl-L-methionine + 4'-methoxy, 6,7-dihydroxyisoflavone <=> S-Adenosyl-homocysteine + H+ + alfalone (rxn28823)
6-hydroxyflavone (cpd28837): formula C15H12O5, charge 0, mass 272.257; reaction: NADPH + O2 + H+ + 6-hydroxyflavone <=> H2O + NADP + 4',2,6,7-tetrahydroxyisoflavone (rxn28820)
bayogenin (cpd28842): formula C30H48O5, charge 0, mass 488.706; reaction: CPD2GG-5266 <=> bayogenin (rxn28816)
soyasapogenol E (cpd28843): formula C30H48O3, charge 0, mass 456.707; reaction: CPD2GG-5266 <=> soyasapogenol E (rxn28825)
3-glc, 28-ara-rha-xyl medicagenic acid (cpd28845): formula C52H82O23, charge 0, mass 1075.206; reaction: CPD2GG-5240 <=> 3-glc, 28-ara-rha-xyl medicagenic acid (rxn28835)
3-glc, 28-glc-malonyl medicagenic acid (cpd28847): formula C45H68O19, charge 0, mass 913.021; reaction: H2O + ATP + Malonyl-CoA + 3-glc, 28-glc medicagenic acid <=> CoA + PPi + AMP + 3-glc, 28-glc-malonyl medicagenic acid (rxn28837)
3-glc-glc-medicagenic acid (cpd28848): formula C42H66O16, charge 0, mass 826.974; reaction: CPD2GG-5240 <=> 3-glc-glc-medicagenic acid (rxn28838)
3-glc-glc-rha, 28-glc medicagenic acid (cpd28849): formula C54H86O25, charge 0, mass 1135.258; reaction: CPD2GG-5240 <=> 3-glc-glc-rha, 28-glc medicagenic acid (rxn28828)
3-glc-ara, 28-glc hederagenin (cpd28850): formula C47H74O18, charge 0, mass 927.091; reaction: (3-beta,4-alpha)-3,23-Dihydroxyolean-12-en-28-oic acid <=> 3-glc-ara, 28-glc hederagenin (rxn28833)
3-glc-glc-glc, 23-ara, 28-ara-rha-xyl zhanic acid (cpd28851): formula C69H110O38, charge 0, mass 1547.605; reaction: zanhic acid <=> 3-glc-glc-glc, 23-ara, 28-ara-rha-xyl zhanic acid (rxn28832)
3-rha-gal-glc soyasapogenol B (cpd28852): formula C48H78O18, charge 0, mass 943.133; reaction: soyasapogenol B <=> 3-rha-gal-glc soyasapogenol B (rxn28830)
test2 (cpd28855): 
ent-isokaurene (cpd28858): formula C20H32, charge 0, mass 272.473
oryzalexin S (cpd28860): formula C20H32O2, charge 0, mass 304.472; reaction: endo-stemarene <=> oryzalexin S (rxn28851)
oryzalexin E (cpd28862): formula C20H32O2, charge 0, mass 304.472; reaction: ent-sandaracopimaradiene-3alpha-ol <=> oryzalexin E (rxn28872)
CPD4KF-170 (cpd28863): 
ent-pimaradiene (cpd28867): formula C20H32, charge 0, mass 272.473; synonyms pimara-8(14),15-diene
oryzalexin F (cpd28870): formula C20H32O2, charge 0, mass 304.472; reaction: ent-sandaracopimaradiene-3alpha-ol <=> oryzalexin F (rxn28870)
1beta-hydroxy-12,15-cassadien-3,11-dione (cpd28872): formula C20H28O3, charge 0, mass 316.439; synonyms phytocassane E; reaction: phytocassane C <=> 2 H+ + 1beta-hydroxy-12,15-cassadien-3,11-dione (rxn28854)
phytocassane A (cpd28873): formula C20H28O3, charge 0, mass 316.439; reaction: ent-cassa-12,15-diene-2,3alpha-ol-11-keto <=> 2 H+ + phytocassane A (rxn28855)
phytocassane D (cpd28876): formula C20H28O3, charge 0, mass 316.439; reaction: ent-cassa-12,15-diene-2,3alpha-ol-11-keto <=> 2 H+ + phytocassane D (rxn28856)
exo-stemodene (cpd28878): formula C20H32, charge 0, mass 272.473; synonyms stemod-13(17)-ene
momilactone B (cpd28883): formula C20H26O4, charge 0, mass 330.423; reaction: momilactone A <=> momilactone B (rxn28869)
CPD4LZ-113 (cpd28884): 
CPD4LZ-114 (cpd28885): 
CPD4LZ-115 (cpd28886): 
CPD4LZ-15 (cpd28887): 
CPD4LZ-20 (cpd28888): 
CPD4LZ-25 (cpd28889): reaction: S-Adenosyl-L-methionine + 1,2-Diacyl-sn-glycerol <=> S-Adenosyl-homocysteine + CPD4LZ-25 (rxn28875)
CPD4LZ-263 (cpd28890): 
CPD4LZ-5320 (cpd28891): 
1-18:1-2:16:0-diacylglycerol (cpd28892): synonyms 18:1-16:0-DAG
CPD4LZ-9 (cpd28893): 
3-Deoxyleucocyanidin (cpd28895): formula C15H14O6, charge 0, mass 290.272; synonyms luteoforol; reaction: NADP + 3-Deoxyleucocyanidin <=> NADPH + H+ + Eriodictyol (rxn38699)
apiferol (cpd28896): formula C15H14O5, charge 0, mass 274.273; synonyms apiforol; reaction: NADPH + H+ + Naringenin <=> NADP + apiferol (rxn28897)
GST-cyanidin-3-glucoside (cpd28897): reaction: GSH + Cyanidin 3-O-glucoside <=> GST-cyanidin-3-glucoside (rxn28898)
docosane (cpd28898): formula C22H46, charge 0, mass 310.605; reaction: docosane <=> 1-docosanol (rxn37832)
2H-1-benzopyran-2-one, 6-(beta-D-glucopyranosyloxy)-7-hydroxy- (cpd28899): formula C20H42, charge 0, mass 282.552; synonyms 6-(beta-D-glucopyranosyloxy)-7-hydroxy-cumarin; eicosane; icosane; n-eicosane; reaction: 2H-1-benzopyran-2-one, 6-(beta-D-glucopyranosyloxy)-7-hydroxy- <=> 1-eicosanol (rxn37833)
4',5,7-trihydroxyisoflavone 4'-beta-D-glucopyranoside (cpd28900): formula C21H19O10, charge -1, mass 432.383; SMILES O=c1c(-c2ccc(O[C@@H]3O[C@H](CO)[C@@H](O)[C@H](O)[C@H]3O)cc2)coc2cc([O-])cc(O)c12; InChIKey ISQRJFLLIDGZEP-CMWLGVBASA-M; synonyms 4H-1-benzopyran-4-one, 3-[4-(beta-D-glucopyranosyloxy)phenyl]-5,7-dihydroxy-; 5',7'-dihydroxy-4'-glucosyloxyisoflavone; genistein 4'-o-glucoside; genistein, 4'-beta-D-glucopyranoside; genistein-4'-glucoside; sophoricoside; sophoricoside (6CI,7CI,8CI); MetaCyc CPD-21624
20-hydroxyeicosanoate (cpd28901): formula C20H40O3, charge 0, mass 328.534; synonyms 20-hydroxyeicosanoic acid; omega-hydroxyeicosanoic acid
23-hydroxytricosanoate (cpd28902): formula C23H46O3, charge 0, mass 370.615; synonyms 23-hydroxytricosanoic acid; tricosanoic acid, 23-hydroxy-; reaction: tricosanoate <=> 23-hydroxytricosanoate (rxn37841)
24-hydroxytetracosanoate (cpd28903): formula C24H47O3, charge -1, mass 384.641; SMILES O=C([O-])CCCCCCCCCCCCCCCCCCCCCCCO; InChIKey OVBKVWSHXDCSTK-UHFFFAOYSA-M; synonyms 24-OH-C24:0(1-); 24-hydroxylignocerate; 24-hydroxytetracosanoic acid; omega-hydroxylignocerate; omega-hydroxytetracosanoic acid; ChEBI 76610; reaction: O2 + tetracosanoate + reduced [NADPH--hemoprotein reductase] <=> H2O + H+ + 24-hydroxytetracosanoate + oxidized [NADPH--hemoprotein reductase] (rxn51049)
14-heptacosanone (cpd28904): formula C27H54O, charge 0, mass 394.723; synonyms ditridecyl ketone; heptacosan-14-one; myriston; myristone
C18-n-Alkane (cpd28905): formula C18H38, charge 0, mass 254.498; synonyms n-octadecane; octadecane; oktadekan; reaction: C18-n-Alkane <=> 1-octadecanol (rxn37835)
13-pentacosanone (cpd28906): formula C25H50O, charge 0, mass 366.669; synonyms didodecyl ketone; pentacosan-13-one
n-pentatriacontane (cpd28907): formula C35H72, charge 0, mass 492.954; synonyms pentatriacontane; reaction: n-pentatriacontane <=> 1-pentatriacontanol (rxn37836)
2,6,6-trimethylbicyclo(3.1.1)heptane (cpd28908): formula C10H18, charge 0, mass 138.252; synonyms 2,6,6-trimethylnorpinane; bicyclo(3.1.1)heptane,2,6,6-trimethyl-; dihydropinene; pinane
n-tetradecane (cpd28909): formula C14H30, charge 0, mass 198.391; synonyms tetradecane; tetradekan; reaction: n-tetradecane <=> 1-tetradecanol (rxn37837)
11-tricosanone (cpd28910): formula C23H46O, charge 0, mass 338.616; synonyms tricosan-11-one
17-tritriacontanone (cpd28911): formula C33H66O, charge 0, mass 478.884; synonyms tritriacontan-17-one
13-tetradecen-11-yn-1-ol (cpd28912): formula C14H24O, charge 0, mass 208.343
18-hydroxy stearic acid (cpd28913): formula C18H36O3, charge 0, mass 300.481; synonyms 18-hydroxy-octadecanoic acid; 18-hydroxyoctadecanoate; 18-hydroxyoctadecanoic acid; 18-hydroxystearic acid; omega-hydroxyoctadecanoic acid; omega-hydroxystearic acid
19-hydroxy-nonadecanoic acid (cpd28914): formula C19H38O3, charge 0, mass 314.507; synonyms 19-hydroxynonadecanoate; 19-hydroxynonadecanoic acid; nonadecanoic acid, 19-hydroxy-; omega-hydroxynonadecanoic acid
2-hydroxy-26:0 fatty acid (cpd28915): formula C26H52O3, charge 0, mass 412.695; synonyms 2-hydroxyhexacosanoate; 2-hydroxyhexacosanoic acid; alpha-hydroxyhexacosanoic acid; cerotic acid, alpha-hydroxy-; hexacosanoic acid, 2-hydroxy-
22-tricosenoate (cpd28916): formula C23H44O2, charge 0, mass 352.599; synonyms 22-tricosenoic acid; omega-tricosenoic acid
2-nonaprenyl-6-hydroxyphenol (cpd28917): formula C51H78O2, charge 0, mass 723.176; reaction: S-Adenosyl-L-methionine + 2-nonaprenyl-6-hydroxyphenol <=> S-Adenosyl-homocysteine + H+ + 2-methoxy-6-(all-trans-nonaprenyl)phenol (rxn28906)